# S-adenosyl-L-methionine:11-O-demethyl-17-O-deacetylvindoline 11-O-methyltransferase
KEGG reaction R03229

## Equation
S-Adenosyl-L-methionine + 11-O-Demethyl-17-O-deacetylvindoline <=> S-Adenosyl-L-homocysteine + Deacetylvindoline

## Compounds
S-Adenosyl-L-methionine (C00019, C15H22N6O5S)
S-Adenosyl-L-homocysteine (C00021, C14H20N6O5S)
Deacetylvindoline (C01091, C23H30N2O5)
11-O-Demethyl-17-O-deacetylvindoline (C04318, C22H28N2O5)

## Substrate-product pairs
S-Adenosyl-L-methionine / S-Adenosyl-L-homocysteine (RC00003)
Deacetylvindoline / 11-O-Demethyl-17-O-deacetylvindoline (RC00392)

## Enzymes
tabersonine 16-O-methyltransferase (EC 2.1.1.94)
